Whole body adaptation to stress following activation of CRHR2 by UCN, leading to signaling via G-alpha-s ("stimulatory", activating adenylate cyclase) (Human).
Organism: Homo sapiens
Type: Gene Ontology causal activity model

Activities:
1. corticotropin-releasing hormone activity, enabled by UCN [direct assay: PMID 32004470]
   input: CRHR2 [PMID 32004470]
   occurs in: extracellular region [GO_REF:0000024]
   part of: positive regulation of corticotropin secretion (part of general adaptation syndrome) [PMID 11329063]
   directly positively regulates (+) step 2 (CRHR2 corticotrophin-releasing factor receptor activity) [direct assay: PMID 32004469]

2. corticotrophin-releasing factor receptor activity, enabled by CRHR2 [direct assay: PMID 32004470]
   input: GNAS [PMID 32004470]
   occurs in: plasma membrane [PMID 22689579]
   part of: adenylate cyclase-activating G protein-coupled receptor signaling pathway (part of positive regulation of corticotropin secretion (part of general adaptation syndrome)) [PMID 32004470]
   directly positively regulates (+) step 3 (GNAS G protein activity) [direct assay: PMID 37963465]

3. G protein activity, enabled by GNAS [direct assay: PMID 17110384]
   occurs in: cytoplasmic side of plasma membrane [PMID 12135370]
   part of: adenylate cyclase-activating G protein-coupled receptor signaling pathway [PMID 32698187]
   directly positively regulates (+) step 4 (ADCY6 adenylate cyclase activity) [direct assay: PMID 17110384]

4. adenylate cyclase activity, enabled by ADCY6 [direct assay: PMID 17916776, PMID 23842570]
   output: 3',5'-cyclic AMP [PMID 17916776, PMID 23842570]
   part of: adenylate cyclase-activating G protein-coupled receptor signaling pathway [PMID 17110384]
   indirectly positively regulates (+) step 5 (POMC hormone activity) [direct assay: PMID 17916776, PMID 23842570]

5. hormone activity, enabled by POMC [direct assay: PMID 8392067]
   input: MC4R [PMID 8392067]
   occurs in: extracellular region [PMID 8392067]
   part of: negative regulation of appetite [PMID 14764818]

Gene products: ADCY6, CRHR2, GNAS, MC4R, POMC, UCN